3-methyl-L-tyrosine:hydrogen-peroxide oxidoreductase (3-hydroxy-5-methyl-L-tyrosine-forming)
KEGG reaction R10721

## Equation
3-Methyl-L-tyrosine + Hydrogen peroxide <=> 3-Hydroxy-5-methyl-L-tyrosine + H2O

## Compounds
* H2O (C00001, H2O)
* Hydrogen peroxide (C00027, H2O2)
* 3-Methyl-L-tyrosine (C20800, C10H13NO3)
* 3-Hydroxy-5-methyl-L-tyrosine (C20801, C10H13NO4)

## Substrate-product pairs
* 3-Methyl-L-tyrosine / 3-Hydroxy-5-methyl-L-tyrosine (RC00046)

## Enzymes
* 3-methyl-L-tyrosine peroxygenase (EC 1.11.2.5)

## Orthologs
* 3-methyl-L-tyrosine peroxygenase (sfmD, K20208)

## Cross-references
* RHEA: 41435
